Agonism, Androgen receptor
Key event 25, AOP-Wiki

Level of organisation: Molecular
Component: process androgen receptor activity (GO:0004882), object androgen receptor (PR:000004191), action increased
Downstream events: Reduction, Gonadotropins, circulating concentrations; Reduction, Testosterone synthesis by ovarian theca cells; Reduction, 17beta-estradiol synthesis by ovarian granulosa cells; Reduction, Vitellogenin synthesis in liver; Increase, cell proliferation (hepatocytes); Increased, Differentiation to Testis; Increased, Male Biased Sex Ratio; Altered, Transcription of genes by the androgen receptor; Decreased, Apoptosis (Epithelial Cells); Inflamatory events in light-exposed tissues; Androgen receptor activation, increased
Taxa (evidence): fathead minnow (high), medaka (high), mammals (high)
Life stages: Adult, reproductively mature (high), During development and at adulthood (high)
Sex: Female (high), Male (high)

Part of:
- Androgen receptor agonism leading to reproductive dysfunction (in repeat-spawning fish) (AOP 23, as molecular initiating event)
- Androgen receptor activation leading to hepatocellular adenomas and carcinomas (in mouse and rat) (AOP 117, as molecular initiating event)
- Androgen receptor agonism leading to male-biased sex ratio (AOP 376, as molecular initiating event)
- Androgen receptor activation leading to prostate cancer (AOP 495, as molecular initiating event)
- Androgen receptor agonism leading to reproduction dysfunction （in zebrafish） (AOP 496, as molecular initiating event)
- Androgen receptor agonism leading to long anogenital distance (AGD) in female offspring (AOP 547, as molecular initiating event)

How it works:
Site of action: The molecular site of action is the ligand binding domain of the AR. This particular key event specifically refers to interaction with nuclear AR. Downstream KE responses to activation of membrane ARs may be different. The cellular site of action for the molecular initiating event is undefined.
Responses at the macromolecular level: Binding of a ligand, including xenobiotics that act as AR agonists, to the cytosolic AR mediates a conformational shift that facilitates dissociation from accompanying heat shock proteins and dimerization with another AR (Prescott and Coetzee 2006; Claessens et al. 2008; Centenera et al. 2008). Homodimerization unveils a nuclear localization sequence, allowing the AR-ligand complex to translocate to the nucleus and bind to androgen-response elements (AREs) (Claessens et al. 2008; Cutress et al. 2008). This elicits recruitment of additional transcription factors and transcriptional activation of androgen-responsive genes (Heemers and Tindall 2007).
AR paralogs:
- Most vertebrates have a single gene coding for nuclear AR. However, most fish have two AR genes (AR-A, AR-B) as a result of a whole genome duplication event after the split of Acipenseriformes from teleosts but before the divergence of Osteoglossiformes (Douard et al. 2008).
- AR-B has been lost in Cypriniformes, Siluriformes, Characiformes, and Salmoniformes (Douard et al. 2008).
- In Percomorphs, AR-B has accumulated significant substitutions in the both ligand binding and DNA binding domains (Douard et al. 2008).
- Differential ligand selectivity and subcellular localization has been reported for AR paralogs in some fish species (e.g., Bain et al. 2015), but the difference is not easily generalized based on available data in the literature.

How it is measured or detected:
Measurement/detection:
- In vitro methods:
- OECD Test No. 458: Stably transfected human androgen receptor transcriptional activation assay for detection of androgen agonists and antagonists has been reviewed and validated by OECD and is well suited for detection of this key event (OECD 2016).
- Binding to the androgen receptor can be directly measured in cell free systems based on displacement of a radio-labeled standard (generally testosterone or DHT) in a competitive binding assay (e.g., (Olsson et al. 2005; Sperry and Thomas 1999; Wilson et al. 2007; Tilley et al. 1989; Kim et al. 2010).
- Cell based transcriptional activation assays are typically required to differentiate agonists from antagonists, in vitro. A number of reporter gene assays have been developed and used to screen chemicals for AR agonist and/or antagonist activity (e.g., (Wilson et al. 2002; van der Burg et al. 2010; Mak et al. 1999; Araki et al. 2005).
- Expression of androgen responsive proteins like spiggin in primary cell cultures has also been used to detect AR agonist activity (Jolly et al. 2006).
- US EPA Androgen receptor pathway model. The model includes 11 in vitro assays measuring receptor binding, coregulator recruitment, nuclear translocation, transactivation or cell proliferation. A “reduced” model that include fewer assays also exists. The output of the AR pathway model provides an AUC value for the potential of a chemical to cause AR agonism and/or AR antagonism. (EPA, 2022; Judson et al., 2020; Kleinstreuer et al., 2017). (added Nov 2024)
- CoMPARA: Collaborative Modeling Project for Androgen Receptor Activity. The US EPA lead consortium has developed consensus computational models that can be used to predict androgen receptor binding, agonist or antagonist activity (Mansouri et al., 2020). (added Nov 2024)
- In vivo methods:
- In fish, phenotypic masculinization of females has frequently been used as an indirect measurement of in vivo androgen receptor agonism.
- Development of nuptial tubercles, a dorsal fatpad, and a characteristic banding pattern has been observed in female fathead minnows exposed to androgen agonists (Ankley et al. 2003; Jensen et al. 2006; Ankley et al. 2010; LaLone et al. 2013; OECD 2012).
- Anal fin elongation in female western mosquitofish (Gambusia affinis) has similarly been viewed as evidence of AR activation (Raut et al. 2011; Sone et al. 2005).
- In medaka, development of papillary processes, which normally only appear on the second to seventh or eighth fin aray of the anal fin, has also been used as an indirect measure of androgen receptor agonism (OECD 2012).
- Production of the nest building glue, spiggin, in three female 3-spined sticklebacks (Gasterosteus aculeatus) has also been well documented as an indicator of androgen receptor agonism (Jakobsson et al. 1999; Hahlbeck et al. 2004). Quantification of the spiggin protein in exposed female 3-spined stickleback or green fluorescence protein expression in a transgenic spg1-gfp medaka line (Sébillot et al. 2014) can be used to detect androgen receptor agonism.
- High Throughput Screening
- ​Measures of AR agonism have been included in high throughput screening programs, such as US EPA's Toxcast program. Toxcast assays relevant for screening chemicals for their ability to bind and/or activate the AR include:
- ATG_AR_TRANS A cell based assay that can differentiate agonism from antagonism
- NVS_NR_hAR A cell free assay using recombinant human AR. Can detect binding, but cannot distinguish agonism from antagonism.
- NVS_NR_rAR A cell free assay using recombinant rat AR. Can detect binding, but cannot distinguish agonism from antagonism.
- OT_AR_ARELUC_AG_1440 A cell based assay that measures expression of a reporter gene under control of androgen-responsive elements. Can distinguish agonism from antagonism.
- Tox21_AR_BLA_Agonist_ratio A cell based assay with an inducible reporter. Can distinguish agonists from antagonists.
- Tox21_AR_LUC_MDAKB2_agonist A cell based assay with an inducible reporter. Can distinguish agonists from antagonists.
- Assay descriptions

Taxonomic applicability:
Taxonomic applicability: Androgen receptor orthologs are primarily limited to vertebrates (Baker 1997; Thornton 2001; Eick and Thornton 2011; Markov and Laudet 2011). Therefore, this MIE would generally be viewed as relevant to vertebrates, but not invertebrates.
Life stage applicability: Androgen receptor is expressed from the fetal period throughout adult life and activation of the androgen receptor controls sexual development during the fetal period and reproductive function as well as effects in other organs during puberty and adulthood (Dalton et al., 2010; Luetjens et al., 2012; Naamneh Elzenaty et al., 2022; Sutinen et al., 2017). (added Nov 2024)
Sex applicability: Androgen receptor is expressed in both males and females and have important roles for sexual development and reproduction as well as effects in other organs in both sexes (Naamneh Elzenaty et al., 2022; Sutinen et al., 2017). (added Nov 2024)

References:
- Ankley GT, Gray LE. Cross-species conservation of endocrine pathways: a critical analysis of tier 1 fish and rat screening assays with 12 model chemicals. Environ Toxicol Chem. 2013 Apr;32(5):1084-7. doi: 10.1002/etc.2151. Epub 2013 Mar 19. PubMed PMID: 23401061.
- Ankley GT, Jensen KM, Kahl MD, Durhan EJ, Makynen EA, Cavallin JE, Martinović D, Wehmas LC, Mueller ND, Villeneuve DL. Use of chemical mixtures to differentiate mechanisms of endocrine action in a small fish model. Aquat Toxicol. 2010 Sep 1;99(3):389-96. doi: 10.1016/j.aquatox.2010.05.020. Epub 2010 Jun 4. PubMed PMID: 20573408.
- Ankley GT, Jensen KM, Makynen EA, Kahl MD, Korte JJ, Hornung MW, Henry TR, Denny JS, Leino RL, Wilson VS, Cardon MC, Hartig PC, Gray LE. Effects of the androgenic growth promoter 17-beta-trenbolone on fecundity and reproductive endocrinology of the fathead minnow. Environ Toxicol Chem. 2003 Jun;22(6):1350-60. PubMed PMID: 12785594.
- Araki N, Ohno K, Nakai M, Takeyoshi M, Iida M. 2005. Screening for androgen receptor activities in 253 industrial chemicals by in vitro reporter gene assays using AR-EcoScreen cells. Toxicology in vitro : an international journal published in association with BIBRA 19(6): 831-842.
- Bain PA, Ogino Y, Miyagawa S, Iguchi T, Kumar A. Differential ligand selectivity of androgen receptors α and β from Murray-Darling rainbowfish (Melanotaenia fluviatilis). Gen Comp Endocrinol. 2015 Feb 1;212:84-91. doi: 10.1016/j.ygcen.2015.01.024. PubMed PMID: 25644213.
- Baker ME. 1997. Steroid receptor phylogeny and vertebrate origins. Molecular and cellular endocrinology 135(2): 101-107.
- Bohl CE, Chang C, Mohler ML, Chen J, Miller DD, Swaan PW, et al. 2004. A ligand-based approach to identify quantitative structure-activity relationships for the androgen receptor. Journal of medicinal chemistry 47(15): 3765-3776.
- Centenera MM, Harris JM, Tilley WD, Butler LM. 2008. The contribution of different androgen receptor domains to receptor dimerization and signaling. Molecular endocrinology 22(11): 2373-2382.
- Claessens F, Denayer S, Van Tilborgh N, Kerkhofs S, Helsen C, Haelens A. 2008. Diverse roles of androgen receptor (AR) domains in AR-mediated signaling. Nuclear receptor signaling 6: e008.
- Cutress ML, Whitaker HC, Mills IG, Stewart M, Neal DE. 2008. Structural basis for the nuclear import of the human androgen receptor. Journal of cell science 121(Pt 7): 957-968.
- Dalton JT, Gao W Androgen Receptor. 2010. In C. M. Bunce & M. J. Campbell (Eds.), Nuclear Receptors (pp. 143–182). Springer Netherlands. https://doi.org/10.1007/978-90-481-3303-1_6
- Douard V, Brunet F, Boussau B, Ahrens-Fath I, Vlaeminck-Guillem V, Haendler B, Laudet V, Guiguen Y. The fate of the duplicated androgen receptor in fishes: a late neofunctionalization event? BMC Evol Biol. 2008 Dec 18;8:336. doi: 10.1186/1471-2148-8-336. PubMed PMID: 19094205
- Eick GN, Thornton JW. 2011. Evolution of steroid receptors from an estrogen-sensitive ancestral receptor. Molecular and cellular endocrinology 334(1-2): 31-38.
- EPA. Summary of the Performance Metrics for the Androgen Receptor (AR) and Estrogen Receptor (ER) Pathway Models and Associated Individual In Vitro Assays. 2002. https://www.epa.gov/chemical-research/exploring-toxcast-data
- Hahlbeck E, Katsiadaki I, Mayer I, Adolfsson-Erici M, James J, Bengtsson BE. The juvenile three-spined stickleback (Gasterosteus aculeatus L.) as a model organism for endocrine disruption II--kidney hypertrophy, vitellogenin and spiggin induction. Aquat Toxicol. 2004 Dec 20;70(4):311-26
- Heemers HV, Tindall DJ. Androgen receptor (AR) coregulators: a diversity of functions converging on and regulating the AR transcriptional complex. Endocr Rev. 2007 Dec;28(7):778-808. https://doi.org/10.1210/er.2007-0019
- Hong H, Fang H, Xie Q, Perkins R, Sheehan DM, Tong W. 2003. Comparative molecular field analysis (CoMFA) model using a large diverse set of natural, synthetic and environmental chemicals for binding to the androgen receptor. SAR and QSAR in environmental research 14(5-6): 373-388.
- Jakobsson, S., Borg, B., Haux, C. et al. Fish Physiology and Biochemistry (1999) 20: 79. doi:10.1023/A:1007776016610
- Jensen KM, Makynen EA, Kahl MD, Ankley GT. Effects of the feedlot contaminant 17alpha-trenbolone on reproductive endocrinology of the fathead minnow. Environ Sci Technol. 2006 May 1;40(9):3112-7. PubMed PMID: 16719119.
- Jolly C, Katsiadaki I, Le Belle N, Mayer I, Dufour S. 2006. Development of a stickleback kidney cell culture assay for the screening of androgenic and anti-androgenic endocrine disrupters. Aquatic toxicology 79(2): 158-166.
- Judson R, Houck K, Paul Friedman K, Brown J, Browne P, Johnston PA, Close DA, Mansouri K, Kleinstreuer N. Selecting a minimal set of androgen receptor assays for screening chemicals. 2002. Regulatory Toxicology and Pharmacology, 117, 104764. https://doi.org/10.1016/j.yrtph.2020.104764
- Kim TS, Yoon CY, Jung KK, Kim SS, Kang IH, Baek JH, et al. 2010. In vitro study of Organization for Economic Co-operation and Development (OECD) endocrine disruptor screening and testing methods- establishment of a recombinant rat androgen receptor (rrAR) binding assay. The Journal of toxicological sciences 35(2): 239-243.
- Kleinstreuer NC, Ceger P, Watt ED, Martin M, Houck K, Browne P, Thomas RS, Casey WM, Dix DJ, Allen D, Sakamuru S, Xia M, Huang R, Judson R. Development and Validation of a Computational Model for Androgen Receptor Activity. 2017. Chem Res Toxicol. 17;30(4):946-964. https://doi.org/10.1021/acs.chemrestox.6b00347
- LaLone CA, Villeneuve DL, Cavallin JE, Kahl MD, Durhan EJ, Makynen EA, Jensen KM, Stevens KE, Severson MN, Blanksma CA, Flynn KM, Hartig PC, Woodard JS, Berninger JP, Norberg-King TJ, Johnson RD, Ankley GT. Cross-species sensitivity to a novel androgen receptor agonist of potential environmental concern, spironolactone. Environ Toxicol Chem. 2013 Nov;32(11):2528-41. doi: 10.1002/etc.2330. Epub 2013 Sep 6. PubMed PMID: 23881739.
- Luetjens C M, Weinbauer GF. Testosterone: biosynthesis, transport, metabolism and (non-genomic) actions. 2012. In Testosterone (pp. 15–32). Cambridge University Press. https://doi.org/10.1017/CBO9781139003353.003
- Mak P, Cruz FD, Chen S. 1999. A yeast screen system for aromatase inhibitors and ligands for androgen receptor: yeast cells transformed with aromatase and androgen receptor. Environmental health perspectives 107(11): 855-860.
- Mansouri K, Kleinstreuer N, Abdelaziz AM, Alberga D, Alves VM, Andersson PL, Andrade CH, Bai F, Balabin I, Ballabio D, Benfenati E, Bhhatarai B, Boyer S, Chen J, Consonni V, Farag S, Fourches D, García-Sosa AT, Gramatica P, … Judson RS. CoMPARA: Collaborative Modeling Project for Androgen Receptor Activity. 2020. Environmental Health Perspectives, 128(2), 027002. https://doi.org/10.1289/EHP5580
- Markov GV, Laudet V. 2011. Origin and evolution of the ligand-binding ability of nuclear receptors. Molecular and cellular endocrinology 334(1-2): 21-30.
- Naamneh Elzenaty R, du Toit T, Flück CE. Basics of androgen synthesis and action. 2022. Best Practice & Research Clinical Endocrinology & Metabolism, 36(4), 101665. https://doi.org/10.1016/j.beem.2022.101665
- Norris JD, Joseph JD, Sherk AB, Juzumiene D, Turnbull PS, Rafferty SW, et al. 2009. Differential presentation of protein interaction surfaces on the androgen receptor defines the pharmacological actions of bound ligands. Chemistry & biology 16(4): 452-460.
- OECD (2012), Test No. 229: Fish Short Term Reproduction Assay, OECD Publishing, Paris.
DOI: http://dx.doi.org/10.1787/9789264185265-en
- OECD (2016), Test No. 458: Stably Transfected Human Androgen Receptor Transcriptional Activation Assay for Detection of Androgenic Agonist and Antagonist Activity of Chemicals, OECD Publishing, Paris.
DOI: http://dx.doi.org/10.1787/9789264264366-en
- Olsson P-E, Berg A, von Hofsten J, Grahn B, Hellqvist A, Larsson A, et al. 2005. Molecular cloning and characterization of a nuclear androgen receptor activated by 11-ketotestosterone. Reproductive Biology and Endocrinology 3: 1-17.
- Prescott J, Coetzee GA. 2006. Molecular chaperones throughout the life cycle of the androgen receptor. Cancer letters 231(1): 12-19.
- Raut SA, Howell WM, Angus RA. Endocrine-disrupting effects of spironolactone in female western mosquitofish, Gambusia affinis. Environ Toxicol Chem. 2011 Jun;30(6):1376-82. https://doi.org/10.1002/etc.504
- Sébillot A, Damdimopoulou P, Ogino Y, Spirhanzlova P, Miyagawa S, Du Pasquier D, Mouatassim N, Iguchi T, Lemkine GF, Demeneix BA, Tindall AJ. Rapid fluorescent detection of (anti)androgens with spiggin-gfp medaka. Environ Sci Technol. 2014 Sep 16;48(18):10919-28. https://doi.org/10.1021/es5030977
- Serafimova R, Walker J, Mekenyan O. 2002. Androgen receptor binding affinity of pesticide "active" formulation ingredients. QSAR evaluation by COREPA method. SAR and QSAR in environmental research 13(1): 127-134.
- Sone K, Hinago M, Itamoto M, Katsu Y, Watanabe H, Urushitani H, Tooi O, Guillette LJ Jr, Iguchi T. Effects of an androgenic growth promoter 17beta-trenbolone on masculinization of Mosquitofish (Gambusia affinis affinis). Gen Comp Endocrinol. 2005 Sep 1;143(2):151-60. Epub 2005 Apr 13. PubMed PMID: 16061073.
- Sperry TS, Thomas P. 1999. Identification of two nuclear androgen receptors in kelp bass (Paralabrax clathratus) and their binding affinities for xenobiotics: comparison with Atlantic croaker (Micropogonias undulatus) androgen receptors. Biology of reproduction 61(4): 1152-1161.
- Stanko JP, Angus RA. In vivo assessment of the capacity of androstenedione to masculinize female mosquitofish (Gambusia affinis) exposed through dietary and static renewal methods. Environ Toxicol Chem. 2007 May;26(5):920-6. PubMed PMID: 17521138.
- Sutinen P, Malinen M, Palvimo JJ. Androgen Receptor. 2017. In M. Simoni & I. T. Huhtaniemi (Eds.), Endocrinology of the Testis and Male Reproduction (pp. 395–416). Springer International Publishing. https://doi.org/10.1007/978-3-319-44441-3_12
- Thornton JW. 2001. Evolution of vertebrate steroid receptors from an ancestral estrogen receptor by ligand exploitation and serial genome expansions. Proceedings of the National Academy of Sciences of the United States of America 98(10): 5671-5676.
- Tilley WD, Marcelli M, Wilson JD, McPhaul MJ. 1989. Characterization and expression of a cDNA encoding the human androgen receptor. Proceedings of the National Academy of Sciences of the United States of America 86(1): 327-331.
- Todorov M, Mombelli E, Ait-Aissa S, Mekenyan O. 2011. Androgen receptor binding affinity: a QSAR evaluation. SAR and QSAR in environmental research 22(3): 265-291.
- van der Burg B, Winter R, Man HY, Vangenechten C, Berckmans P, Weimer M, et al. 2010. Optimization and prevalidation of the in vitro AR CALUX method to test androgenic and antiandrogenic activity of compounds. Reproductive toxicology 30(1): 18-24.
- Waller CL, Juma BW, Gray EJ, Kelce WR. 1996. Three-dimensional quantitative structure-activity relationships for androgen receptor ligands. Toxicology and Applied Pharmacolgy 137: 219-227.
- Wilson VS, Bobseine K, Lambright CR, Gray LE. 2002. A novel cell line, MDA-kb2, that stably expresses an androgen- and glucocorticoid-responsive reporter for the detection of hormone receptor agonists and antagonists. Toxicological Sciences 66: 69-81.
- Wilson VS, Cardon MC, Gray LE, Jr., Hartig PC. 2007. Competitive binding comparison of endocrine-disrupting compounds to recombinant androgen receptor from fathead minnow, rainbow trout, and human. Environmental toxicology and chemistry / SETAC 26(9): 1793-1802.
- Yin D, He Y, Perera MA, Hong SS, Marhefka C, Stourman N, et al. 2003. Key structural features of nonsteroidal ligands for binding and activation of the androgen receptor. Molecular pharmacology 63(1): 211-223.